Pathway figure: Hepatitis C virus (HCV) sensing by the intracellular innate immunity throughout the virus life cycle
Paper: Hepatitis C Virus: Evading the Intracellular Innate Immunity. Ana Rita Ferreira, et al. J Clin Med. 2020 Mar;9(3):790. PMC7141330, Figure 2
Automatic matches of the figure's words to Homo sapiens gene names (unchecked): TLR3, MAVS, TBK1, IRF3, IRF1, JAK1, TYK2, JAK2, IRF9

Caption: Hepatitis C virus (HCV) sensing by the intracellular innate immunity throughout the virus life cycle. Upon attachment to cellular receptors, HCV is internalized by endocytosis (1). Uncoating is then triggered and the viral genome is released into the cytoplasm (2). At the endoplasmic reticulum (ER) surface, viral RNA is translated (3), producing a polyprotein that it is co- and post-translationally processed into 10 viral proteins. Viral proteins’ expression induces the formation of a membranous web, which is essential for viral replication (4). HCV hijacks the lipid transport machinery for assembly (5) and uses the endosomal secretory pathway to be transported to the plasma membrane (6), where virion release occurs (7). The cytosolic sensors retinoic acid-inducible gene-I (RIG-I), melanoma differentiation-associated protein 5 (MDA5) and protein kinase R (PKR) together with the membrane pattern recognition receptor toll-like receptor 3 (TLR3) recognize viral RNA inducing the downstream activation of interferons (IFNs) and proinflammatory cytokines’ production.3. Activation of the Intracellular Innate Immunity by HCV.
